# Transitional carcinoma cells
Organism: Homo sapiens
Source: Vesiclepedia, tissue

Members (8):
ANXA7, CD9, EHD4, HEXB, PDCD6IP, S100A4, SND1, TSG101